RHEA:41956: 2',3'-cyclic-nucleotide 3'-phosphodiesterase

Enzyme classification: EC 3.1.4.37, 2',3'-cyclic-nucleotide 3'-phosphodiesterase
Equation: 2',3'-cyclophospho-CMP + H2O = cytidine 2'-phosphate + H(+)
Left side:
- 2',3'-cyclophospho-CMP [2',3'-cyclic CMP(1−)]: CHEBI:60877; formula C9H11N3O7P, charge -1; SMILES Nc1ccn([C@@H]2O[C@H](CO)[C@H]3OP(=O)([O-])O[C@H]32)c(=O)n1
- H2O [water]: CHEBI:15377; formula H2O, charge 0; SMILES O
Right side:
- cytidine 2'-phosphate [cytidine 2'-phosphate(2−)]: CHEBI:77766; formula C9H12N3O8P, charge -2; SMILES Nc1ccn([C@@H]2O[C@H](CO)[C@@H](O)[C@H]2OP(=O)([O-])[O-])c(=O)n1
- H(+) [hydron]: CHEBI:15378; formula H, charge 1; SMILES [H+]
Reaction SMILES (left to right): NC1=NC(=O)N([C@@H]2O[C@H](CO)[C@H]3OP(=O)([O-])O[C@H]32)C=C1.[H]O[H]>>NC1=NC(=O)N([C@@H]2O[C@H](CO)[C@@H](O)[C@H]2OP(=O)([O-])[O-])C=C1.[H+]
Status: approved, chemically balanced.
Gene Ontology function: GO:0004113 2',3'-cyclic-nucleotide 3'-phosphodiesterase activity
Cross-references: MetaCyc RXN-12059
Specific form of: a nucleoside 2',3'-cyclic phosphate + H2O = a nucleoside 2'-phosphate + H(+) (RHEA:14489)

Enzymes curated in Swiss-Prot (7 proteins, 7 organisms):
- Arabidopsis thaliana (Mouse-ear cress): At4g18930, Cyclic phosphodiesterase (O04147; physiological direction left-to-right; experimental; PMID:9148938)
- Saccharomyces cerevisiae (strain ATCC 204508 / S288c) (Baker's yeast): CPD1, 2',3'-cyclic-nucleotide 3'-phosphodiesterase (P53314; physiological direction left-to-right; experimental; PMID:10734185, PMID:7929175)
- Bos taurus (Bovine): CNP, Myelin protein CNP (P06623; physiological direction left-to-right; curator inference; PMID:6272743)
- Homo sapiens (Human): CNP, Myelin protein CNP (P09543; physiological direction left-to-right; by similarity)
- Mus musculus (Mouse): Cnp, Myelin protein CNP (P16330; physiological direction left-to-right; by similarity)
- Pongo abelii (Sumatran orangutan) (Pongo pygmaeus abelii): CNP, Myelin protein CNP (Q5RFD0; physiological direction left-to-right; by similarity)
- Rattus norvegicus (Rat): Cnp, Myelin protein CNP (P13233; physiological direction left-to-right; by similarity)

Literature: PMID:10734185
